iIS312_Epimastigote: *Pentose and Glucuronate Interconversions
Organism: Trypanosoma cruzi Dm28c
1 reaction and 1 gene.

reaction | equation | compartment | EC | gene rule | PMID
RBLKg: L-ribulokinase (L-ribulose) | ATP C10H12N5O13P3 + L-Ribulose → ADP C10H12N5O10P2 + H+ + L-Ribulose 5-phosphate | peroxisome/glyoxysome | - | TCDM_01240 | -